# Carpronium chloride (JAN/INN)
KEGG drug D01175
Also called: Actinamin (TN)

Properties
Formula: C8H18NO2. Cl
Exact mass: 195.1026
Mol weight: 195.69

Efficacy
Hair growth stimulant, Muscarinic acetylcholine receptor agonist

Pathways of the targets
Calcium signaling pathway (hsa04020)
Neuroactive ligand-receptor interaction (hsa04080)
Cholinergic synapse (hsa04725)
Regulation of actin cytoskeleton (hsa04810)

Class
Neuropsychiatric agent
DG01490  Muscarinic cholinergic receptor agonist

Classification
Therapeutic category of drugs in Japan > 2  Agents affecting individual organs > 26  Epidermides > 267  Hair remedies > 2679  Others
Risk category of Japanese OTC drugs > Third-class OTC drugs > Inorganic and organic chemicals > Carpronium chloride
Drug groups > Neuropsychiatric agent > DG01490  Muscarinic cholinergic receptor agonist > DG01289  Carpronium
Target-based classification of drugs > G Protein-coupled receptors > Rhodopsin family > Acetylcholine (muscarinic) > CHRM

Comment
Quaternary ammonium compound
Therapeutic category: 2679
Chemical structure group: DG01289
Product (DG01289): D01175<JP> D09752<JP>

Cross-references
CAS: 13254-33-6
PubChem: 7848238
ChEBI: 31362
LigandBox: D01175
J-GLOBAL: J220.417G
